Timing mechanisms controlling sexually dimorphic nervous system differentiation during sexual maturation
Timing mechanism of sexually dimorphic nervous system differentiation. Laura Pereira, et al. eLife. 2019;8:e42078. PMC6312707, F10

(A) The evolutionarily conserved lin-28/let-7/lin-41 heterochronic pathway controls the timing of the expression of multiple neuron-specific effectors in the male nervous system. The RNA-binding protein LIN-28 controls the expression of the miRNA let-7, which in turn controls expression of the RNA-binding protein LIN-41. LIN-41 let-7-mediated downregulation at the onset of sexual maturation de-represses LIN-41 targets LIN29A, MAB-3 and DMD-3. Expression of these LIN-41 effectors in specific neurons in males, at the onset of sexual maturation, constitute effector modules directing the precisely timed nervous system masculinization. We hypothesize that similar LIN-41 effectors, not identified yet, could be acting in other neurons in the male nervous system and in the hermaphrodite nervous system. (B) Temporal, sex-specific and neuron-specific intersectional control of nervous system differentiation during sexual maturation. A hypothetical male neuron is shown. As discussed above, LIN-41 repression of the heterochronic pathway is relieved at the onset of sexual maturation, allowing neuron-specific effector proteins to be expressed. In males, degradation of the ubiquitously expressed transcriptional repressor TRA-1 allows expression of male-specific regulatory effectors (blue boxes same as panel A). The neuron type-specificity of regulatory effector gene expression is determined by terminal selector transcription factors that control the expression of many other neuronal identity features. Hence, terminal selectors define a neuron type-specific, but permissive state whose sex- and time-specificity is controlled by factors that antagonize the effect of terminal selectors on regulatory effector genes (transcriptionally – TRA-1; translationally – LIN-41). Note that features that are controlled by sex/time-specific regulatory effectors, exemplified by LIN-29A regulation of neurotransmitter pathway genes, are also controlled by terminal selectors, thereby constituting a ‘feedforward’ regulatory architecture.
